21-hydroxypregnenolone:NAD+ 3-oxidoreductase
KEGG reaction R04163

Equation
21-Hydroxypregnenolone + NAD+ <=> 11-Deoxycorticosterone + NADH + H+

Compounds
- NAD+ (C00003, C21H28N7O14P2)
- NADH (C00004, C21H29N7O14P2)
- H+ (C00080, H)
- 11-Deoxycorticosterone (C03205, C21H30O3)
- 21-Hydroxypregnenolone (C05485, C21H32O3)

Substrate-product pairs
- NAD+ / NADH (RC00001)
- 11-Deoxycorticosterone / 21-Hydroxypregnenolone (RC00146)

Pathways
- Steroid hormone biosynthesis (map00140)

Enzymes
- 3beta-hydroxy-Delta5-steroid dehydrogenase (EC 1.1.1.145)
- steroid Delta-isomerase (EC 5.3.3.1)

Orthologs
- 3beta-hydroxy-Delta5-steroid dehydrogenase / steroid Delta-isomerase (HSD3B, K00070): human HSD3B1, HSD3B2

Comment
- NADP+ (see R04164)
- multi-step reaction (see R03176+R02644)
